Organism: Homo sapiens
Source: CORUM
Cell line: human blood serum
Purification: coimmunoprecipitation; mass spectrometry studies of complexes; pull down; western blot
Reference: PMID 34639003

Subunits (2):
- BCHE (butyrylcholinesterase): Cholinesterase
- AHSG (alpha 2-HS glycoprotein): Alpha-2-HS-glycoprotein

Complex: AHSG-BCHE complex
Butyrylcholinesterase (BChE), an enzyme existing mainly as a glycosylated soluble tetramer, plays an important role in the metabolism of many drugs. Binding studies revealed that BChE interacts with a number of proteins in the human serum. Pull-down studies showed that probably all detected keratin and the immune system proteins bind non-specifically, while proteins, i.e., ApoA-I, clusterin, vitronectin, and serum albumin, seem to bind more specifically to BChE protein.
Synonyms: BCHE-FETUA complex
Functions: cholinesterase activity
Drugs: Tacrine was withdrawn from the market in 2013 due to its hepatotoxicity (PMID: 31311169).
